conserved hypothetical protein (PA2751); also called yfkH

Organism: Pseudomonas aeruginosa PAO1
Location: Cytoplasmic Membrane